Organism: Homo sapiens

Regulation collected from pathway and interaction resources:
Signalling regulators without a cited paper, each activates [this gene product]: CD46, RHOA, TNF [Wang]
Signalling regulators without a cited paper, each acts on [this gene product]: SELL [CellChatDB, KEGG, Wang]
BTF3 (Transcription factor BTF3) represses transcription of [this gene product] [TRRUST; PMID 17312387]
NFKB1 (Nuclear factor NF-kappa-B p105 subunit) induces transcription of [this gene product] [RegNetwork, TRED, TRRUST, DoRothEA confidence A; PMID 15483224]
NKX2-3 (Homeobox protein Nkx-2.3) induces transcription of [this gene product] [GEREDB, SIGNOR; PMID 10790368]
RELA (Transcription factor p65) induces transcription of [this gene product] [HOCOMOCO, TRRUST, DoRothEA confidence C; PMID 15483224]

Intercellular roles and location: adhesion, cell adhesion, cell surface, cell surface ligand, extracellular, intracellular, plasma membrane, plasma membrane transmembrane, receptor, transmembrane

Target: MADCAM1
Identifier: Q13477
Protein name: Mucosal addressin cell adhesion molecule 1